Regulated entity: ITGB4
Type: protein
Organism: Homo sapiens
Identifier: P16144
Protein name: Integrin beta-4

Curated causal relations that act on it:
- Kindlin (protein family: FERMT3, FERMT2, FERMT1) up-regulates the activity of ITGB4 by binding.
  Evidence (PMID 29544897; Homo sapiens): Kindlins bind with β-integrin cytoplasmic tails and execute broad biological functions including directed cell migration, proliferation, differentiation and survival.
- TLN1 (Talin-1) up-regulates the activity of ITGB4 by binding.
  Evidence (PMID 19118207; Mus musculus, blood platelet): Over the past 10 years, the binding of talin to the cytoplasmic tail of integrin-β subunits has been established to have a key role in integrin activation. Binding of the phosphotyrosinebinding (PTB)-domain-like subdomain of the protein 4.1, ezrin, radixin, moesin (FERM) domain of talin to the conserved WxxxNP(I/L)Y motif of the β-integrin tail permits additional weaker interactions between talin and the membrane-proximal region of the tail that trigger integrin activation, probably through the disruption of inhibitory interactions between α- and β-subunit cytoplasmic tails.
- RTKs (protein family: MUSK, EGFR, ERBB2, NTRK1, INSR, CSF1R, RET, IGF1R, MET, ROS1, PDGFRB, KIT, FGFR1, INSRR, PDGFRA, FLT1, EPHA1, FGFR2, ERBB3, FGFR4, FGFR3, EPHA2, EPHA3, EPHA8, EPHB2, LTK, AXL, RYK, TIE1, FLT4, KDR, FLT3, EPHB3, EPHA5, EPHB4, EPHB1, EPHA4, ROR1, ROR2, TEK, MST1R, TYRO3, DDR1, MERTK, PTK7, ERBB4, EPHA7, NTRK3, NTRK2, DDR2, AATK, LMTK2, EPHA6, ALK) up-regulates the activity of ITGB4 by phosphorylation.
  Evidence (PMID 30889378; Homo sapiens): The RTKs in turn induce phosphorylation of focal adhesion kinase (FAK) or the signaling domain of the b4 integrin. These elements recruit distinct subsets of signaling enzymes and adaptors, refining the specificity of individual partner RTKs.
- NEU1 (Sialidase-1) down-regulates the activity of ITGB4 (indirect).
  Evidence (PMID 19151752; Homo sapiens, HT-29 cell): In HT-29 cells cultured with 10% fetal bovine serum (FBS), the phosphorylation of integrin β4 was significantly decreased in NEU1-overexpressing cells and the level seemed to be inversely correlated with the sialidase activity. These results suggest that NEU1 is involved in the regulation of integrin β4 phosphorylation probably through desialylation in colon cancer cells.
- DOK1 (Docking protein 1) down-regulates the activity of ITGB4 by binding.
  Evidence (PMID 19118207; Homo sapiens): Integrins also bind to many PTBdomain-containing proteins (Calderwood et al., 2003) – including Dok1 and integrincytoplasmic-domain-associated protein 1 (ICAP1) – and these can compete with talin for binding to integrin and so can impair activation
- ITGB1BP1 (Integrin beta-1-binding protein 1) down-regulates the activity of ITGB4 by binding.
  Evidence (PMID 19118207; Homo sapiens): Integrins also bind to many PTBdomain-containing proteins (Calderwood et al., 2003) – including Dok1 and integrincytoplasmic-domain-associated protein 1 (ICAP1) – and these can compete with talin for binding to integrin and so can impair activation
- PRKACA (cAMP-dependent protein kinase catalytic subunit alpha) down-regulates ITGB4 by phosphorylation at Ser1364 (PSGSQRPsVSDDTGC).
  Evidence (PMID 17615294; Homo sapiens): Additionally, we show that s1360 and s1364 of beta4 are the only residues phosphorylated by pkc and pka in cells, respectivelywe have defined three regions on beta4 that together harbor all the serine and threonine phosphorylation sites and show that three serines (s1356, s1360, and s1364), previously implicated in hd regulation, prevent the interaction of beta4 with the plectin actin-binding domain when phosphorylated
- PRKCA (Protein kinase C alpha type) down-regulates ITGB4 by phosphorylation at Ser1360 (VLRSPSGsQRPSVSD), Ser1494 (TLTRDYNsLTRSEHS).
  Evidence (PMID 15121854; Homo sapiens): Egf stimulates a pkc-?-Dependent pathway that results in the phosphorylation of the ?4 Integrin subunit on serine residues and its redistribution to actin-rich structures together, these results highlight the importance of serine phosphorylation in regulating type ii hemidesmosome disassembly, implicate a cluster of serine residues within the connecting segment of ?4, and argue for a key role for pkc-? In regulating these structures
- F2RL1 (Proteinase-activated receptor 2) represses the expression of ITGB4 by transcriptional regulation (indirect).
  Evidence (PMID 21072196; Homo sapiens): PAR-2 activation up-regulated four genes more than 5 fold (DUSP6, WWOX, AREG, SERPINB2) and down-regulated another six genes more than 3 fold (TXNIP, RARG, ITGB4, CTSD, MSC and TM4SF15).